Methylarsonate (cpd04505) in ModelSEED biochemistry

formula CH4AsO3, charge -1, mass 139.0; SMILES C[As](=O)([O-])O; InChIKey QYPPRTNMGCREIM-UHFFFAOYSA-M

Synonyms: Agent Blue; MAA; MMAV; MeAsO(OH)2; MeAsO2(OH)(-); Methylarsonic acid; [As(CH3)O2(OH)](-); hydrogen methylarsonate

KEGG C07294; MetaCyc CPD-24361, METHYLARSONATE; ChEBI 33409

Formed in:
- S-Adenosyl-L-methionine + Arsenite <=> S-Adenosyl-homocysteine + H+ + Methylarsonate (rxn04009, EC 2.1.1.137)
- Methylarsonite => 2 GSH + Methylarsonate (rxn46748, EC 1.20.4.2)
- Methylarsonate [outside] <=> Methylarsonate [inside] (rxn58601)
- O2 + 2 Methylarsonite <=> 2 H+ + 2 Methylarsonate (rxn58650)
- NADPH + O2 + Methylarsonite => H2O + NADP + Methylarsonate (rxn58897)
- H2O + Methylarsonite => 2 GSH + H+ + Methylarsonate (rxn59799)
- Methylarsonate <=> Methylarsonate (rxn60776)
Consumed in:
- 2 GSH + H+ + Methylarsonate => H2O + Oxidized glutathione + Methylarsonite (rxn04005, EC 1.20.4.2)
- 2 GSH + Methylarsonate <=> Oxidized glutathione + Methylarsonite (rxn06962, EC 1.20.4.2)